Pathway: thiamine diphosphate biosynthesis
Organism: Paraburkholderia xenovorans (strain LB400)

Class: Cofactor biosynthesis

Member: Phosphomethylpyrimidine synthase, gene thiC (Bxeno_A2967), UniProt Q13WN4, EC 4.1.99.17
  5-amino-1-(5-phospho-beta-D-ribosyl)imidazole + S-adenosyl-L-methionine = 4-amino-2-methyl-5-(phosphooxymethyl)pyrimidine + CO + 5'-deoxyadenosine + formate + L-methionine + 3 H(+) [RHEA:24840]
  Cofactors: [4Fe-4S] cluster
  Function: Catalyzes the synthesis of the hydroxymethylpyrimidine phosphate (HMP-P) moiety of thiamine from aminoimidazole ribotide (AIR) in a radical S-adenosyl-L-methionine (SAM)-dependent reaction.
  Evidence for the pathway: by sequence model
